Photosynthesis: steps and enzymes across species

Class: Energy metabolism. Curated in 11 organisms.

Members:
- Ferredoxin--NADP reductase, chloroplastic (EC 1.18.1.2), 6 proteins: 2 reduced [2Fe-2S]-[ferredoxin] + NADP(+) + H(+) = 2 oxidized [2Fe-2S]-[ferredoxin] + NADPH
- Ferredoxin--NADP reductase, leaf isozyme 2, chloroplastic (EC 1.18.1.2), 3 proteins: 2 reduced [2Fe-2S]-[ferredoxin] + NADP(+) + H(+) = 2 oxidized [2Fe-2S]-[ferredoxin] + NADPH
- Ferredoxin--NADP reductase, leaf isozyme 1, chloroplastic (EC 1.18.1.2), 3 proteins: 2 reduced [2Fe-2S]-[ferredoxin] + NADP(+) + H(+) = 2 oxidized [2Fe-2S]-[ferredoxin] + NADPH
- Ferredoxin--NADP reductase, root isozyme, chloroplastic (EC 1.18.1.2), 2 proteins: 2 reduced [2Fe-2S]-[ferredoxin] + NADP(+) + H(+) = 2 oxidized [2Fe-2S]-[ferredoxin] + NADPH
- Ferredoxin--NADP reductase, embryo isozyme, chloroplastic (EC 1.18.1.2), 1 protein: 2 reduced [2Fe-2S]-[ferredoxin] + NADP(+) + H(+) = 2 oxidized [2Fe-2S]-[ferredoxin] + NADPH
- Ferredoxin--NADP reductase, leaf isozyme, chloroplastic (EC 1.18.1.2), 1 protein: 2 reduced [2Fe-2S]-[ferredoxin] + NADP(+) + H(+) = 2 oxidized [2Fe-2S]-[ferredoxin] + NADPH
- Ferredoxin--NADP reductase, root-type isozyme, chloroplastic (EC 1.18.1.2), 1 protein: 2 reduced [2Fe-2S]-[ferredoxin] + NADP(+) + H(+) = 2 oxidized [2Fe-2S]-[ferredoxin] + NADPH
- Ferredoxin--NADP reductase, leaf-type isozyme, chloroplastic (EC 1.18.1.2), 1 protein: 2 reduced [2Fe-2S]-[ferredoxin] + NADP(+) + H(+) = 2 oxidized [2Fe-2S]-[ferredoxin] + NADPH
